Pathway figure: Regulatory hubs integrating environmental signals: flavonoid vs anthraquinone branches
Paper: Environmental control of anthraquinone–flavonoid accumulation in wild plant species: biosynthetic pathways, ecological drivers, and adaptive significance. Lidiia S. Samarina, et al. Front Plant Sci. 2026 Apr 01;17(NA). PMC13079370, F2

Caption: Regulatory hubs integrating environmental signals: flavonoid vs anthraquinone branches. This schematic illustrates the hierarchical integration of environmental cues into flavonoid and AQ, anthraquinone biosynthesis. External drivers—including light, UV-B, drought, and biotic stress—converge on a hormonal signaling layer composed of JA, jasmonic acid , SA, salicylic acid; ABA, abscisic acid, Ca2+ signaling, and ROS, reactive oxygen species. These signals interact with an epigenetic layer involving chromatin remodeling (e.g., histone acetylation), DNA methylation, and regulatory RNAs (e.g., miRNAs), which modulate transcriptional accessibility and pathway responsiveness. Downstream, TF, transcription factor hubs—such as the MBW complex, MYB, bZIP, and NPR1—coordinate branch-specific activation of biosynthetic genes. The flavonoid branch (blue) is typically associated with UV protection, antioxidant buffering, and light-responsive regulation, whereas the anthraquinone branch (red) is more strongly linked to pathogen defense and stress-inducible responses. The diagram emphasizes regulatory convergence, cross-talk between layers, and the modular control architecture governing metabolic allocation
